Reaction: 1-methylpyrrolinium (MNXM1615) + H2O (WATER) = 4-methylaminobutanal (MNXM5844)
Mass and charge balanced.
Compounds:
- 1-methylpyrrolinium (MNXM1615; chebi:27435), C5H10N, charge 1, SMILES C[N+]1=CCCC1
- H2O (WATER; mnx:WATER), H2O, charge 0, SMILES [H]O[H]
- 4-methylaminobutanal (MNXM5844; chebi:190141), C5H12NO, charge 1, SMILES C[NH2+]CCCC=O

The same reaction in each source database:
- KEGG: 4-Methylaminobutanal <=> 1-Methylpyrrolinium + H2O
- MetaCyc: N-methylaminobutanal => 1-methylpyrrolinium + H2O
- ModelSEED: 4-Methylaminobutanal = H2O + 1-Methylpyrrolinium

Names: R05335

Source identifiers: KEGG R05335, MetaCyc RXN-8246, ModelSEED rxn03640
MetaNetX MNXR109493
